Organism: Homo sapiens
Category: Metabolite Pathway / Metabolic

Description:
Caffeine is obtained from diet including coffee and other beverages and is absorbed in the stomach and small intestine. In the liver, the cytochrome P450 oxidase enzyme system and specifically CYP1A2 metabolizes caffeine into paraxanthine to increase lipolysis and increase free fatty acids and glycerol levels in the blood, theobromine to dilate blood vessels and increase urine volume and theophylline which relaxes bronchi smooth muscles. In the lysosome, these metabolites undergo further metabolism into methyluric acids before being excreted in the urine. There is genetic variability in the metabolism of caffeine due to the polymorphism of CYP1A2. This variability can affect the pharmacokinetic and pharmacodynamic properties of caffeine and may affect an individual's consumption.

Steps:
1. Water + Oxygen + Caffeine => Hydrogen peroxide + 1,3,7-Trimethyluric acid; catalyst: Cytochrome P450 2E1 (CYP2E1), Cytochrome P450 3A4 (CYP3A4), Cytochrome P450 1A2 (CYP1A2), Cytochrome P450 2C9 (CYP2C9), Cytochrome P450 2C8 (CYP2C8); EC 1.14.14.1; in Endoplasmic Reticulum Membrane
2. NADH + Oxygen + Caffeine => Water + Formaldehyde + NAD + Paraxanthine; catalyst: Cytochrome P450 1A2 (CYP1A2); EC 1.14.14.1; in Endoplasmic Reticulum Membrane
3. Acetyl-CoA + Paraxanthine => Coenzyme A + 5-Acetylamino-6-formylamino-3-methyluracil; catalyst: Arylamine N-acetyltransferase 2 (NAT2); EC 2.3.1.5; in Cytosol
4. 5-Acetylamino-6-formylamino-3-methyluracil => 5-Acetylamino-6-amino-3-methyluracil; spontaneous; in Cytoplasm
5. Paraxanthine + Oxygen + NADH => 7-Methylxanthine + Water + NAD + Formaldehyde; catalyst: Cytochrome P450 1A2 (CYP1A2); EC 1.14.14.1; in Endoplasmic Reticulum
6. Water + 7-Methylxanthine + Oxygen => Hydrogen peroxide + 7-Methyluric acid; catalyst: Xanthine dehydrogenase/oxidase (XDH); in Lysosome
7. Water + Oxygen + Paraxanthine => Hydrogen peroxide + 1,7-Dimethyluric acid; catalyst: Cytochrome P450 2A6 (CYP2A6), Cytochrome P450 1A2 (CYP1A2); EC 1.14.14.1; in Endoplasmic Reticulum Membrane
8. Caffeine + Oxygen + NADH => Water + NAD + Theophylline + Formaldehyde; catalyst: Cytochrome P450 3A4 (CYP3A4), Cytochrome P450 2C8 (CYP2C8), Cytochrome P450 2E1 (CYP2E1), Cytochrome P450 2C9 (CYP2C9), Cytochrome P450 1A2 (CYP1A2); EC 1.14.14.1; in Endoplasmic Reticulum
9. Theophylline + Oxygen + NADH => 1-Methylxanthine + Water + NAD + Formaldehyde; catalyst: Cytochrome P450 1A2 (CYP1A2); EC 1.14.14.1; in Endoplasmic Reticulum
10. Water + 1-Methylxanthine + Oxygen => 1-Methyluric acid + Hydrogen peroxide; catalyst: Xanthine dehydrogenase/oxidase (XDH); in Lysosome
11. NADH + Oxygen + Caffeine => Theobromine + Water + Formaldehyde + NAD; catalyst: Cytochrome P450 2E1 (CYP2E1), Cytochrome P450 1A2 (CYP1A2); EC 1.14.14.1; in Endoplasmic Reticulum Membrane
12. Theobromine + Water + Oxygen => Hydrogen peroxide + 3,7-Dimethyluric acid; catalyst: Xanthine dehydrogenase/oxidase (XDH); in Lysosomal Lumen

Proteins:
Cytochrome P450 2E1 (CYP2E1, P05181); Cytochrome P450 1A2 (CYP1A2, P05177); Cytochrome P450 3A4 (CYP3A4, P08684); Cytochrome P450 2A6 (CYP2A6, P11509); Cytochrome P450 2C8 (CYP2C8, P10632); Cytochrome P450 2C9 (CYP2C9, P11712); Xanthine dehydrogenase/oxidase (XDH, P47989); Arylamine N-acetyltransferase 2 (NAT2, P11245)

Metabolites:
1,3,7-Trimethyluric acid; 1,7-Dimethyluric acid; 1-Methyluric acid; 1-Methylxanthine; 3,7-Dimethyluric acid; 5-Acetylamino-6-amino-3-methyluracil; 5-Acetylamino-6-formylamino-3-methyluracil; 7-Methyluric acid; 7-Methylxanthine; Acetyl-CoA; Caffeine; Coenzyme A; Formaldehyde; Hydrogen peroxide; NAD; NADH; Oxygen; Paraxanthine; Theobromine; Theophylline; Water

References:
PMID 20164566, PMID 19610047, PMID 29514871, PMID 2575218, PMID 3755823, PMID 3462722, PMID 9058590, PMID 9918138, PMID 3782137, PMID 26620671, PMID 11181995, PMID 18304320, PMID 11181494

Pathway: Caffeine Metabolism (SMP0000028, PW000015)